Serpina3g (MGI:MGI:105046)
GO-CAM causal activity model. Organism: Mus musculus.

Annotated activities:
- Serpina3g acts causally upstream of or within response to peptide hormone [direct assay: PMID 15795238]
- Serpina3g acts causally upstream of or within response to cytokine (occurs in bone marrow) [direct assay: PMID 15795238]